Organism: Alouatta sara (Bolivian red howler monkey)

Member: Tripartite motif-containing protein 5, gene TRIM5, UniProt Q5D7I6, EC 2.3.2.27
  S-ubiquitinyl-[E2 ubiquitin-conjugating enzyme]-L-cysteine + [acceptor protein]-L-lysine = [E2 ubiquitin-conjugating enzyme]-L-cysteine + N(6)-ubiquitinyl-[acceptor protein]-L-lysine.
  Location: Cytoplasm. Nucleus

Pathway: protein ubiquitination (protein modification) in Alouatta sara (Bolivian red howler monkey).
